Adenosylcobalamin biosynthesis in Clostridium botulinum (strain ATCC 19397 / Type A)

Class: Cofactor biosynthesis

Member: Cobyric acid synthase, gene cobQ (CLB_0954), UniProt A7FSG1
  Function: Catalyzes amidations at positions B, D, E, and G on adenosylcobyrinic A,C-diamide. NH(2) groups are provided by glutamine, and one molecule of ATP is hydrogenolyzed for each amidation.
  Evidence for the pathway: by sequence model

Sub-pathway: cob(II)yrinate a,c-diamide from sirohydrochlorin (anaerobic route)
Step 6 of 10: Cobalt-precorrin-5B C(1)-methyltransferase, gene cbiD (CLB_0977), UniProt A7FSI4, EC 2.1.1.195
  Co-precorrin-5B + S-adenosyl-L-methionine = Co-precorrin-6A + S-adenosyl-L-homocysteine [RHEA:26285]
  Function: Catalyzes the methylation of C-1 in cobalt-precorrin-5B to form cobalt-precorrin-6A.
  Evidence for the pathway: by sequence model

Sub-pathway: adenosylcobalamin from cob(II)yrinate a,c-diamide
Step 7 of 7: Adenosylcobinamide-GDP ribazoletransferase, gene cobS (CLB_0862), UniProt A7FS72, EC 2.7.8.26
  alpha-ribazole + adenosylcob(III)inamide-GDP = adenosylcob(III)alamin + GMP + H(+) [RHEA:16049]
  alpha-ribazole 5'-phosphate + adenosylcob(III)inamide-GDP = adenosylcob(III)alamin 5'-phosphate + GMP + H(+) [RHEA:23560]
  Cofactors: Mg(2+)
  Location: Cell membrane; Multi-pass membrane protein
  Function: Joins adenosylcobinamide-GDP and alpha-ribazole to generate adenosylcobalamin (Ado-cobalamin). Also synthesizes adenosylcobalamin 5'-phosphate from adenosylcobinamide-GDP and alpha-ribazole 5'-phosphate.
  Evidence for the pathway: by sequence model
